A drug

[Properties]
- Formula: C5H7N3. H3PO4
- Exact mass: 207.0409
- Mol weight: 207.12

[Efficacy]
- Autoimmune disease treatment, Potassium channel blocker

[Diseases]
- Lambert-Eaton myasthenic syndrome

[Metabolism]
- Enzyme: NAT

[Class]
- Metabolizing enzyme substrate
- DG02928  NAT substrate

The drug described above: Amifampridine phosphate (JAN/USAN)
KEGG drug D10689
Also called: Firdapse (TN)

[Classification]
- Anatomical Therapeutic Chemical (ATC) classification > N NERVOUS SYSTEM > N07 OTHER NERVOUS SYSTEM DRUGS > N07X OTHER NERVOUS SYSTEM DRUGS > N07XX Other nervous system drugs > N07XX05 Amifampridine
- USP drug classification > Central Nervous System Agents > Central Nervous System, Other > Amifampridine
- Therapeutic category of drugs in Japan > 1  Agents affecting nervous system and sensory organs > 12  Agents affecting peripheral nervous system > 129  Miscellaneous > 1290  Miscellaneous
- Drug groups > Metabolizing enzyme substrate > DG02928  NAT substrate > DG02003  Amifampridine
- Target-based classification of drugs > Ion channels > Voltage-gated ion channels > Potassium channels > KCNA
- Target-based classification of drugs > Ion channels > Voltage-gated ion channels > Potassium channels > KCNB
- Target-based classification of drugs > Ion channels > Voltage-gated ion channels > Potassium channels > KCNC
- Target-based classification of drugs > Ion channels > Voltage-gated ion channels > Potassium channels > KCND
- New drug approvals in Europe [br08329.html] > European public assessment reports (EPAR) authorised medicine
- New drug approvals in Japan [br08318.html] > Drugs with new active ingredients
- New drug approvals in the USA, Europe and Japan [br08328.html] > Approval dates by FDA, EMA and PMDA
- Drug metabolizing enzymes and transporters [br08309.html] > Drug metabolizing enzymes

[Comment]
- Treatment of Lambert-Eaton myasthenic syndrome (LEMS)
- Therapeutic category: 1290
- ATC code: N07XX05
- Chemical structure group: DG02003
- Product (DG02003): D10689<JP/US>

[Cross-references]
- CAS: 446254-47-3
- PubChem: 254741650
